PRKDC (Homo sapiens): relations recorded in NCI Pathway Interaction Database
Pathway Commons derived these pairs by rule from the database's reactions. Any PMIDs belong to those reactions, and may not test the pair.

PRKDC controls phosphorylation of AKT1 [PMID 8978681, 9228007, 9445477, 9690513, 9722592, 10377409 and 1352 more].